A drug

Efficacy
Pharmaceutic aid (suspending, viscosity-increasing)

This drug is Carrageenan (NF).
KEGG drug D03411
Also called: Marine colloids (TN)

Comment
Same as: C08818

Cross-references
CAS: 9000-07-1
PubChem: 17397551
NIKKAJI: J203.713K
